A biochemical reaction

Equation:
10-Formyltetrahydrofolate + 1-(5'-Phosphoribosyl)-5-amino-4-imidazolecarboxamide <=> Tetrahydrofolate + 1-(5'-Phosphoribosyl)-5-formamido-4-imidazolecarboxamide

Compounds:
- Tetrahydrofolate (C00101, C19H23N7O6)
- 10-Formyltetrahydrofolate (C00234, C20H23N7O7)
- 1-(5'-Phosphoribosyl)-5-amino-4-imidazolecarboxamide (C04677, C9H15N4O8P)
- 1-(5'-Phosphoribosyl)-5-formamido-4-imidazolecarboxamide (C04734, C10H15N4O9P)

Substrate-product pairs:
- Tetrahydrofolate / 10-Formyltetrahydrofolate (RC00026)
- 1-(5'-Phosphoribosyl)-5-amino-4-imidazolecarboxamide / 1-(5'-Phosphoribosyl)-5-formamido-4-imidazolecarboxamide (RC00263)

Pathways:
- Purine metabolism (map00230)
- One carbon pool by folate (map00670)
- Metabolic pathways (map01100)
- Biosynthesis of secondary metabolites (map01110)

Modules:
- De novo purine biosynthesis, PRPP + glutamine => IMP (M00048)

Name of this reaction: 10-formyltetrahydrofolate:5'-phosphoribosyl-5-amino-4-imidazolecarboxamide formyltransferase
KEGG reaction R04560

Enzymes:
- phosphoribosylaminoimidazolecarboxamide formyltransferase (EC 2.1.2.3)

Orthologs:
- phosphoribosylaminoimidazolecarboxamide formyltransferase / IMP cyclohydrolase (purH, K00602): human ATIC; budding yeast ADE16, ADE17; Arabidopsis AT2G35040; E. coli purH
- phosphoribosylglycinamide/phosphoribosylaminoimidazolecarboxamide formyltransferase (purNH, K01492)

Cross-references:
- RHEA: 22195
